A pathway curated in 1 organisms.

Sub-pathway: berbamunine from (R)-N-methylcoclaurine and (S)-N-methylcoclaurine
Step 1 of 1:
- Berbamunine synthase (EC 1.14.19.66), 1 protein: (R)-N-methylcoclaurine + (S)-N-methylcoclaurine + reduced [NADPH--hemoprotein reductase] + O2 = berbamunine + oxidized [NADPH--hemoprotein reductase] + 2 H2O + H(+)

Pathway: berbamunine biosynthesis (alkaloid biosynthesis).
